Pathway figure: Crosstalk between BER and MMR promotes TNR expansions and suppresses TNR deletions
Paper: Trinucleotide repeat instability via DNA base excision repair. Yanhao Lai, et al. DNA Repair (Amst). ;93:102912-102912. PMC7586489, F4
Text mining of the figure suggests these Homo sapiens genes: POLB, TNR, FEN1, OGG1

Caption: Oxidative stress induces an 8-oxoG in a TNR tract. OGG1 removes the 8-oxoG and leaves an abasic site that is subsequently 5’-incised by APE1. In the absence of MSH2-MSH3, pol β skips over a template loop structure, leading to repeat deletions (the pathway on the left). In the presence of MSH2-MSH3, MSH2-MSH3 interacts with pol β and guide the polymerase to copy through the repeats within the loop, generating a downstream loop with a short flap that is cleaved by FEN1 alternate flap cleavage. This promotes the synthesis of repeats and results in the incorporation of the loop leading to repeat expansions (the pathway on the right) ().
